Ldlr: innate immunity interactions
Curated in InnateDB. Organism: Mus musculus.

- SREBF1 physically interacts with Ldlr (physical interaction; Ldlr dna). electrophoretic mobility supershift assay, PMID 14722127